Class: enzyme

Ligands:
1. phenylarsine oxide (inhibitor, inhibition; human; PMID 11923287)
2. wortmannin (inhibitor, inhibition, family selective; pIC50 6.7-6.8; human; PMID 9020160, 10101268)

Target: phosphatidylinositol 4-kinase alpha
Family: 1-phosphatidylinositol 4-kinase family; Phosphatidylinositol kinases
Genes: human PI4KA; mouse Pi4ka; rat Pi4ka